phosphatidylethanolamine:ceramide phosphoethanolaminyltransferase
KEGG reaction R13541

[Equation]
Phosphatidylethanolamine + N-Acylsphingosine <=> Ceramide phosphoethanolamine + 1,2-Diacyl-sn-glycerol

[Compounds]
N-Acylsphingosine (C00195, C19H36NO3R)
Phosphatidylethanolamine (C00350, C7H12NO8PR2)
1,2-Diacyl-sn-glycerol (C00641, C5H6O5R2)
Ceramide phosphoethanolamine (C06062, C21H42N2O6PR)

[Substrate-product pairs]
Phosphatidylethanolamine / Ceramide phosphoethanolamine (RC03600)

[Pathways]
Sphingolipid metabolism (map00600)

[Enzymes]
ceramide phosphoethanolamine synthase (EC 2.7.8.48)

[Orthologs]
sphingomyelin synthase / ceramide phosphoethanolamine synthase / phosphatidylethanolamine phospholipase C (SGMS, K04714): human SGMS2, SGMS1
ceramide phosphoethanolamine synthase / phosphatidylethanolamine phospholipase C (SAMD8, K22697): human SAMD8
